Pathway: hydrogen sulfide biosynthesis
Organism: Staphylothermus marinus (strain ATCC 43588 / DSM 3639 / JCM 9404 / F1)

Class: Sulfur metabolism

Sub-pathway: sulfite from sulfate
Step 1 of 3: Sulfate adenylyltransferase, gene sat (Smar_0337), UniProt A3DLD9, EC 2.7.7.4
  sulfate + ATP + H(+) = adenosine 5'-phosphosulfate + diphosphate [RHEA:18133]
  Evidence for the pathway: by sequence model
